A compound

Properties:
- Formula: CaSiO3
- Exact mass: 115.9243
- Mol weight: 116.1617

Name of this compound: Wollastonite
KEGG compound C19550

Cross-references:
- CAS: 13983-17-0
- PubChem: 124490222
- ChEBI: 82553
